Pathway figure: PD-1 pathway inhibition
Paper: The Future of Immunotherapy in the Treatment of Small Cell Lung Cancer. Leora Horn, et al. Oncologist. 2016 Aug;21(8):910-921. PMC4978554, F2
Automatic matches of the figure's words to Homo sapiens gene names (unchecked): TRG, TRA, TRB, PDCD1LG2, CD274, TRD, PDCD1

Caption: PD-1 pathway inhibition. Tumor cells may activate an antitumor immune response by presenting tumor antigens in conjunction with MHC molecules to naïve T cells in the tumor microenvironment expressing the appropriate TCR (A). However, activated tumor-infiltrating T cells can express PD-1, and binding of PD-1 to its ligands, PD-L1 and PD-L2, on tumor cells can inhibit antitumor immune responses (B). PD-1/PD-L1 blockade may remove this inhibitory signal and stimulate antitumor immunity (C).Abbreviations: MHC, major histocompatibility complex; PD-1, programmed death-1; PD-L1, programmed death ligand-1; TCR, T-cell receptor.
